Fructose metabolism: steps and enzymes across species

Class: Carbohydrate metabolism. Curated in 8 organisms.

Members:
- Fructose-bisphosphate aldolase B (EC 4.1.2.13), 7 proteins: beta-D-fructose 1,6-bisphosphate = D-glyceraldehyde 3-phosphate + dihydroxyacetone phosphate; beta-D-fructose 1-phosphate = D-glyceraldehyde + dihydroxyacetone phosphate
- Ketohexokinase (EC 2.7.1.3), 5 proteins: beta-D-fructose + ATP = beta-D-fructose 1-phosphate + ADP + H(+)
